MetaCyc pathway class: Pyruvate Fermentation to Ehanol

ModelSEED biochemistry holds 49 reactions in this class.

Broader classes: Fermentation of Pyruvate; Fermentation to Short-Chain Fatty Acids; Fermentation to Alcohols; ; Generation of Precursor Metabolite and Energy

Narrower classes: Acetaldehyde Biosynthesis

Pathways whose reactions all fall in this class (25):
- acetaldehyde biosynthesis I (1 reactions)
- acetaldehyde biosynthesis II (1 reactions)
- acetate and ATP formation from acetyl-CoA I (2 reactions)
- acetylene degradation (5 reactions)
- D-sorbitol biosynthesis I (3 reactions)
- D-sorbitol degradation II (2 reactions)
- ethanol degradation I (2 reactions)
- glycolysis I (from glucose 6-phosphate) (15 reactions)
- glycolysis II (from fructose 6-phosphate) (12 reactions)
- glycolysis III (from glucose) (14 reactions)
- heterolactic fermentation (25 reactions)
- hexitol fermentation to lactate, formate, ethanol and acetate (21 reactions)
- homolactic fermentation (15 reactions)
- mannitol degradation I (1 reactions)
- mixed acid fermentation (17 reactions)
- pentose phosphate pathway (oxidative branch) I (4 reactions)
- pyruvate fermentation to acetate and lactate II (5 reactions)
- pyruvate fermentation to acetate I (4 reactions)
- pyruvate fermentation to acetate IV (3 reactions)
- pyruvate fermentation to acetate VII (4 reactions)
- pyruvate fermentation to ethanol I (3 reactions)
- pyruvate fermentation to ethanol II (2 reactions)
- pyruvate fermentation to ethanol III (4 reactions)
- pyruvate fermentation to lactate (1 reactions)
- reductive monocarboxylic acid cycle (3 reactions)